Curated chemical-gene interactions, Comparative Toxicogenomics Database
Organism: Ovis aries

Interactions in context:
- PTGS1 protein results in increased activity of and results in increased oxidation of the compound (PMID 19374330)
- [PTGS1 protein results in increased activity of and results in increased oxidation of the compound] which results in increased chemical synthesis of Reactive Oxygen Species (PMID 19374330)
- [[PTGS1 protein results in increased activity of and results in increased oxidation of the compound] which results in increased chemical synthesis of Reactive Oxygen Species] which results in increased abundance of 8-Hydroxy-2'-Deoxyguanosine (PMID 19374330)

Compound: 3,4-Dihydroxyphenylacetic Acid (MeSH D015102)
